Schematic overview of a hypothesised pathway that GSK-3 is involved in the phosphorylation of tau: (A) The sequential cleavage process of amyloid precursor protein (APP) in the amyloidogenic and non-amyloidogenic pathway in Alzheimer’s disease (AD)
Unravelling the Role of Glycogen Synthase Kinase-3 in Alzheimer’s Disease-Related Epileptic Seizures. Runxuan Lin, et al. Int J Mol Sci. 2020 May;21(10):3676. PMC7279454, Figure 1

A schematic overview of a hypothesised pathway that GSK-3 is involved in the phosphorylation of tau: (A) The sequential cleavage process of amyloid precursor protein (APP) in the amyloidogenic and non-amyloidogenic pathway in Alzheimer’s disease (AD). In the amyloidogenic pathway, the extracellular domain of APP is firstly cleaved by β-secretase, liberating a soluble extracellular N-terminus fragment sAPPβ and a transmembrane fragment AP-C99. The remaining APP-C99 is further cleaved by γ-secretase, generating β-amyloid (Aβ) and releasing APP intracellular domain (AICD) into cytosol. In the non-amyloidogenic pathway, APP is cleaved by α-secretase and γ-secretase, releasing sAPPα, P3, and AICD. (B) One possible pathway of the activation of GSK-3. After binding with Fe65, AICD directly or indirectly activates GSK-3 by removing the phosphorylation from serine site (Ser9 of GSK-3β and Ser21 of GSK-3α). The activation of GSK-3 can be inhibited by GSK-3 inhibitor such as lithium. (C) GSK-3 phosphorylates microtubule-associated protein tau (MAPT). Tau is involved in the stabilisation of microtubules and axonal transport. After being abnormally phosphorylated by activated GSK-3, hyper-phosphorylated tau detaches from microtubules and causes the dissociation of microtubules.
